Organism: Methylocella silvestris (strain DSM 15510 / CIP 108128 / LMG 27833 / NCIMB 13906 / BL2)

Sub-pathway: (S)-tetrahydrodipicolinate from L-aspartate
Step 4 of 4: 4-hydroxy-tetrahydrodipicolinate reductase, gene dapB (Msil_2959), UniProt B8EIQ3, EC 1.17.1.8
  (S)-2,3,4,5-tetrahydrodipicolinate + NAD(+) + H2O = (2S,4S)-4-hydroxy-2,3,4,5-tetrahydrodipicolinate + NADH + H(+) [RHEA:35323]
  (S)-2,3,4,5-tetrahydrodipicolinate + NADP(+) + H2O = (2S,4S)-4-hydroxy-2,3,4,5-tetrahydrodipicolinate + NADPH + H(+) [RHEA:35331]
  Location: Cytoplasm
  Function: Catalyzes the conversion of 4-hydroxy-tetrahydrodipicolinate (HTPA) to tetrahydrodipicolinate.
  Evidence for the pathway: by sequence model

Sub-pathway: LL-2,6-diaminopimelate from (S)-tetrahydrodipicolinate (succinylase route)
Step 3 of 3: Succinyl-diaminopimelate desuccinylase, gene dapE (Msil_1021), UniProt B8ELJ6, EC 3.5.1.18
  N-succinyl-(2S,6S)-2,6-diaminopimelate + H2O = (2S,6S)-2,6-diaminopimelate + succinate [RHEA:22608]
  Cofactors: Zn(2+), Co(2+)
  Function: Catalyzes the hydrolysis of N-succinyl-L,L-diaminopimelic acid (SDAP), forming succinate and LL-2,6-diaminopimelate (DAP), an intermediate involved in the bacterial biosynthesis of lysine and meso-diaminopimelic acid, an essential component of bacterial cell walls.
  Evidence for the pathway: by sequence model

Sub-pathway: DL-2,6-diaminopimelate from LL-2,6-diaminopimelate
Step 1 of 1: Diaminopimelate epimerase, gene dapF (Msil_1850), UniProt B8EM14, EC 5.1.1.7
  (2S,6S)-2,6-diaminopimelate = meso-2,6-diaminopimelate [RHEA:15393]
  Location: Cytoplasm
  Function: Catalyzes the stereoinversion of LL-2,6-diaminopimelate (L,L-DAP) to meso-diaminopimelate (meso-DAP), a precursor of L-lysine and an essential component of the bacterial peptidoglycan.
  Evidence for the pathway: by sequence model

Pathway: L-lysine biosynthesis via DAP pathway (amino-acid biosynthesis) in Methylocella silvestris (strain DSM 15510 / CIP 108128 / LMG 27833 / NCIMB 13906 / BL2).
